Ligand: MRS1093
Type: synthetic organic

Targets:
1. A1 receptor [Adora1] (antagonist; pKi 5.7; rat; PMID 8691424)
2. A2A receptor [ADORA2A] (antagonist; pKi 9.2; human; PMID 8691424)
3. A3 receptor [ADORA3] (antagonist; pKi 6.1; human; PMID 8691424)